The regulatory role of IRAK-M in TLR-IL-1R signalling
IRAK-M mediates Toll-like receptor/IL-1R-induced NFκB activation and cytokine production. Hao Zhou, et al. EMBO J. 2013 Feb 20;32(4):583-596. PMC3579143, F8

Model for the regulatory role of IRAK-M in TLR-IL-1R signalling. IRAK-M is able to function as an intermediate signalling component to transmit signalling upon TLR-IL-1R activation. IRAK-M interacts with MyD88–IRAK-4 to form IRAK-M Myddosome to mediate TLR-IL-1R-induced MEKK3-dependent second wave NFκB activation. However, this IRAK-M-dependent pathway only induces expression of genes that are not regulated at the post-transcriptional levels (including inhibitory molecules SOCS-1, SHIP-1, A20 and IκBα), exerting an overall inhibitory effect on inflammatory response. On the other hand, IRAK-M specifically interacts with IRAK-2, but not with IRAK-1, and suppresses TLR-IL-1R-induced IRAK-2-mediated translation of cytokines and chemokines.

Candidate Homo sapiens genes, from OCR of the figure and alias matching: MYD88, IRAK1, TRAF6, TAB2, EIF4E, SOCS1
